NAD(+) biosynthesis in Pseudomonas entomophila (strain DSM 28517 / CCUG 61470 / CECT 7985 / L48)

Class: Cofactor biosynthesis

Sub-pathway: deamido-NAD(+) from nicotinate D-ribonucleotide
Step 1 of 1: Probable nicotinate-nucleotide adenylyltransferase, gene nadD (PSEEN4829), UniProt Q1I4F1, EC 2.7.7.18
  nicotinate beta-D-ribonucleotide + ATP + H(+) = deamido-NAD(+) + diphosphate [RHEA:22860]
  Function: Catalyzes the reversible adenylation of nicotinate mononucleotide (NaMN) to nicotinic acid adenine dinucleotide (NaAD).
  Evidence for the pathway: by sequence model

Sub-pathway: NAD(+) from deamido-NAD(+) (ammonia route)
Step 1 of 1: NH(3)-dependent NAD(+) synthetase, gene nadE (PSEEN4920), UniProt Q1I469, EC 6.3.1.5
  deamido-NAD(+) + NH4(+) + ATP = AMP + diphosphate + NAD(+) + H(+) [RHEA:21188]
  Function: Catalyzes the ATP-dependent amidation of deamido-NAD to form NAD. Uses ammonia as a nitrogen source.
  Evidence for the pathway: by sequence model

Sub-pathway: quinolinate from iminoaspartate
Step 1 of 1: Quinolinate synthase, gene nadA (PSEEN4071), UniProt Q1I6G9, EC 2.5.1.72
  iminosuccinate + dihydroxyacetone phosphate => quinolinate + phosphate + 2 H2O + H(+) [RHEA:25888]
  Cofactors: [4Fe-4S] cluster
  Location: Cytoplasm
  Evidence for the pathway: by sequence model
